Type: protein
Organism: Homo sapiens

Curated causal relations that act on it:
- MAPK1 (Mitogen-activated protein kinase 1) acts, with unknown effect, on [this protein] by phosphorylation at Thr1346 (RATGAALtPTEERRT).
  Evidence (PMID 22028470; Mus musculus, NIH-3T3 cell): We have optimized a chemical genetic system using analog-sensitive ERK2, a form of ERK2 engineered to use an analog of adenosine 5'-triphosphate (ATP), to tag and isolate ERK2 substrates in vitro. This approach identified 80 proteins phosphorylated by ERK2, 13 of which are known ERK2 substrates. With this improved methodology, we detected 98 sites directly phosphorylated by ERK2 on 80 proteins from NIH 3T3-L1 fibroblasts. Thirteen of these proteins are known substrates and the rest represent previously unknown kinase/substrate interactions. (table1)

Regulated entity: MYO9B
Identifier: Q13459
Protein name: Unconventional myosin-IXb